Left side:
- 4'-hydroxyechinenone: CHEBI:140610; formula C40H54O2, charge 0; SMILES CC1=C(/C=C/C(C)=C/C=C/C(C)=C/C=C/C=C(C)/C=C/C=C(C)/C=C/C2=C(C)C(O)CCC2(C)C)C(C)(C)CCC1=O
- AH2 [hydrogen donor]: CHEBI:17499; formula H2R, charge 0; SMILES [H]*[H]
- O2 [dioxygen]: CHEBI:15379; formula O2, charge 0; SMILES O=O
Right side:
- 4',4'-dihydroxyechinenone: CHEBI:140676; formula C40H54O3, charge 0; SMILES CC1=C(/C=C/C(C)=C/C=C/C(C)=C/C=C/C=C(C)/C=C/C=C(C)/C=C/C2=C(C)C(O)(O)CCC2(C)C)C(C)(C)CCC1=O
- A [hydrogen acceptor]: CHEBI:13193; formula R, charge 0; SMILES *
- H2O [water]: CHEBI:15377; formula H2O, charge 0; SMILES O
Reaction SMILES (left to right): CC1=C(/C=C/C(C)=C/C=C/C(C)=C/C=C/C=C(C)/C=C/C=C(C)/C=C/C2=C(C)C(O)CCC2(C)C)C(C)(C)CCC1=O.[H]*[H].O=O>>CC1=C(/C=C/C(C)=C/C=C/C(C)=C/C=C/C=C(C)/C=C/C=C(C)/C=C/C2=C(C)C(O)(O)CCC2(C)C)C(C)(C)CCC1=O.*.[H]O[H]
Status: approved, chemically balanced.

Literature: PMID:15659105

These participants make up RHEA:45268: 4'-hydroxyechinenone + AH2 + O2 = 4',4'-dihydroxyechinenone + A + H2O
Cross-references: MetaCyc RXN-18965
Comment: RHEA:45268 part of RHEA:55664
